ODAD3 (Homo sapiens): relations recorded in Comparative Toxicogenomics Database
This database curates links between chemicals and genes. Its gene-to-gene pairs are inferred by rule, often only because both genes are linked to the same chemical, so the cited papers may not show a direct effect.

ODAD3 has its expression controlled by NOG [PMID 27188386].
ODAD3 is affected by 17beta-estradiol [PMID 31614463, 32622090]; 5-aza-2'-deoxycytidine [PMID 23300844]; Arsenic [PMID 24525453]; cisplatin [PMID 23300844]; decabromodiphenyl ether [PMID 24834073]; disodium selenite [PMID 18175754]; dorsomorphin [PMID 27188386]; entinostat [PMID 26272509, 27188386]; propanal [PMID 26079696]; sodium arsenite [PMID 29301061]; trichostatin A [PMID 24935251, 28542535]; valproic acid [PMID 23179753, 24383497, 24935251, 25979313, 27188386, 28001369 and 1 more].